Pathway figure: Adaptive Stress Responses During Tumor Metastasis and Dormancy
Paper: Adaptive Stress Responses During Tumor Metastasis and Dormancy. Daniela Senft, et al. Trends Cancer. 2016 Aug;2(8):429-442. PMC5114008, F2
Automatic matches of the figure's words to Homo sapiens gene names (unchecked): ATF6, EIF2A, UNK, ATF4
Automatic matches of the figure's words to Mus musculus gene names (unchecked): Atf6, Eif2a, Unk, Atf4

Caption: Cancer cells are exposed to diverse stress stimuli that activate the unfolded protein response (UPR), a homeostatic pathway that aims to restore ER folding capacity under ER stress conditions, but can induce cell death when restoration fails. Accumulation of unfolded/misfolded proteins in the ER activates three proteins that orchestrate the UPR: protein kinase R-like ER kinase (PERK), inositol-requiring enzyme 1α (IRE1α), and activating transcription factor 6 (ATF6). PERK inhibits cap-dependent translation (via eIF2α phosphorylation) and activates transcription via translation of specific mRNAs, such as the transcription factor ATF4. PERK also regulates cellular bioenergetics by influencing mitochondrial dynamics and biogenesis through crosstalk with components of metabolic pathways, such as AMPK. IRE1α activation results in splicing of the transcription factor uXBP-1 to its active form sXBP-1, which translocates to the nucleus and induces gene expression. IRE1α also splices other mRNAs to reduce the protein load in the ER, and modulates survival and autophagy by crosstalk with other pathway components such as JNK. Activation of ATF6 induces its translocation to the Golgi where it is cleaved to its active form. The transcriptional output of the UPR depends on the relative activity of each UPR arm and the degree of stress. All major transcription factors activated by the UPR regulate genes involved in restoring ER proteostasis, but specialized transcriptional programs are also activated. For example, the PERK–ATF4 arm regulates genes involved in autophagy and induces expression of the transcription factor CHOP, a major regulator of UPR-mediated apoptosis. A fine balance between homeostatic or apoptotic signals determines cellular outcome and thus, activation of the UPR can display pro or anti-metastatic effects, dependent on their degree of activation.
